Curated chemical-gene interactions, Comparative Toxicogenomics Database
Organism: Homo sapiens

The compound results in decreased expression of mRNA:
- CES1 (PMID 11409902)

Interactions in context:
- the compound binds to and results in increased activity of PPARA protein (PMID 15491415)

Effects on cell and tissue processes:
- the compound results in decreased histamine secretion mediated by immunoglobulin, in Leukocytes, Cells, Cultured (PMID 6199312)
- the compound results in decreased natural killer cell mediated cytotoxicity, in Lymphocytes (PMID 3081633)
- arachidonic acid 5-hydroperoxide inhibits the reaction [the compound results in decreased natural killer cell mediated cytotoxicity], in Lymphocytes (PMID 3081633)
- the compound results in decreased positive regulation of natural killer cell mediated cytotoxicity, in Killer Cells, Natural, Cells, Cultured (PMID 6694728)

Compound: 5,8,11,14-Eicosatetraynoic Acid (MeSH D015117)
